# geranyl diphosphate phosphohydrolase
EC 3.6.1.68
Class: Hydrolases > Acting on acid anhydrides > In phosphorus-containing anhydrides
Systematic name: geranyl-diphosphate phosphohydrolase
Also called: NUDX1 (gene name)

[Reaction]
geranyl diphosphate + H2O = geranyl phosphate + phosphate

[Reactions in KEGG]
Geranyl diphosphate + H2O <=> Geranyl phosphate + Orthophosphate (R11551)

[Substrates]
geranyl diphosphate; H2O

[Products]
geranyl phosphate; phosphate

[Pathways]
Monoterpenoid biosynthesis (map00902)
Biosynthesis of secondary metabolites (map01110)

[Comment]
The enzyme, characterized from roses, is involved in a cytosolic pathway for the biosynthesis of free monoterpene alcohols that contribute to fragrance. In vitro the enzyme also acts on (2E,6E)-farnesyl diphosphate.

[Orthologs]
geranyl diphosphate phosphohydrolase (NUDX1, K20986)

[History]
EC 3.6.1.68 created 2015 as EC 3.1.3.98, transferred 2016 to EC 3.6.1.68

[References]
Magnard JL et al. PLANT VOLATILES. Biosynthesis of monoterpene scent compounds in roses. Science 349:81-3 (2015) PMID:26138978
